Organism: Aromatoleum aromaticum (strain DSM 19018 / LMG 30748 / EbN1) (Azoarcus sp. (strain EbN1))

Member: Fructose-1,6-bisphosphatase class 1, gene fbp (AZOSEA06310), UniProt Q5P7F8, EC 3.1.3.11
  beta-D-fructose 1,6-bisphosphate + H2O = beta-D-fructose 6-phosphate + phosphate [RHEA:11064]
  Cofactors: Mg(2+)
  Location: Cytoplasm
  Evidence for the pathway: by sequence model
Member: Phosphoenolpyruvate carboxykinase [GTP], gene pckG (AZOSEA22910), UniProt Q5P2P8, EC 4.1.1.32
  oxaloacetate + GTP = phosphoenolpyruvate + GDP + CO2 [RHEA:10388]
  Cofactors: Mn(2+)
  Location: Cytoplasm
  Function: Catalyzes the conversion of oxaloacetate (OAA) to phosphoenolpyruvate (PEP), the rate-limiting step in the metabolic pathway that produces glucose from lactate and other precursors derived from the citric acid cycle.
  Evidence for the pathway: by sequence model
Member: Glucose-6-phosphate isomerase, gene pgi (AZOSEA29550), UniProt Q5P0T4, EC 5.3.1.9
  alpha-D-glucose 6-phosphate = beta-D-fructose 6-phosphate [RHEA:11816]
  Location: Cytoplasm
  Function: Catalyzes the reversible isomerization of glucose-6-phosphate to fructose-6-phosphate.
  Evidence for the pathway: by sequence model

Pathway: gluconeogenesis (carbohydrate biosynthesis) in Aromatoleum aromaticum (strain DSM 19018 / LMG 30748 / EbN1) (Azoarcus sp. (strain EbN1)).
